Reaction: a hydroperoxy polyunsaturated fatty acid + 18-hydroxy-(9Z)-octadecenoate = 18-hydroxy-9,10-epoxy-octadecanoate + Alcohol
Not balanced or not checked.
Compounds:
- a hydroperoxy polyunsaturated fatty acid (MNXM16642; chebi:134019), CHO4*, charge -1, SMILES O=C([O-])[*]OO
- 18-hydroxy-(9Z)-octadecenoate (MNXM5428; chebi:78424), C18H33O3, charge -1, SMILES O=C([O-])CCCCCCC/C=C\CCCCCCCCO
- 18-hydroxy-9,10-epoxy-octadecanoate (MNXM5585; chebi:137457), C18H33O4, charge -1, SMILES O=C([O-])CCCCCCCC1OC1CCCCCCCCO
- Alcohol (MNXM730847; seedM:cpd00057), HO*, charge 0, SMILES [*]O[H]

The same reaction in each source database:
- ModelSEED: Lipid hydroperoxide + 18-Hydroxyoleate = Alcohol + 9,10-Epoxy-18-hydroxystearate

Names: 18-hydroxyoleate:lipid-hydroperoxide oxidoreductase (9,10-epoxidising); R09463; plant seed peroxygenase
EC numbers: 1.11.2.3 (plant seed peroxygenase)
Source identifiers: ModelSEED rxn16303
MetaNetX MNXR173708
